Amine Oxidase reactions

Organism: Homo sapiens
Source: Reactome R-HSA-140179; GO: xenobiotic metabolic process (GO:0006805)

Human amine oxidases (AO) catalyze the oxidative deamination of biogenic amines (neurotransmitters such as serotonin, noradrenaline, the hormone adrenaline and polyamines such as the spermines) and xenobiotic amines (exogenous dietary tyramine and phenylethylamine). The basic reaction is the oxidative cleavage of the alpha-H to form an imine product with the concomitant reduction of a FAD cofactor. The imine product then hydrolyses to an aldehyde and ammonia (or amine for secondary and tertiary amine substrates). Reduced FAD is reoxidized to form hydrogen peroxide to complete the catalytic cycle.
The reaction can be summarized as
RCH2NH2 + H2O + O2 = RCHO + NH3 + H2O2
The resultant hydrogen peroxide is the source of the most toxic free radical, the hydroxyl radical (.OH). This free radical is produced in the Fenton reaction with the use of ferrous (Fe2+) iron.
Evidence (PubMed): 11468017, 9443166, 6206782

Part of: Phase I - Functionalization of compounds
Sub-pathways:
- Biogenic amines are oxidatively deaminated to aldehydes by MAOA and MAOB
- PAOs oxidise polyamines to amines

Participating genes (sub-pathways included) (4): MAOA, MAOB, PAOX, SMOX